Curated chemical-gene interactions, Comparative Toxicogenomics Database
Organism: Mus musculus

Interactions in context:
- the compound inhibits the reaction [Scopolamine results in decreased expression of BDNF mRNA] (PMID 22096544)
- the compound inhibits the reaction [Scopolamine results in decreased expression of BDNF protein] (PMID 22096544)
- the compound inhibits the reaction [bisphenol A results in decreased activity of CAT protein] (PMID 31064381)
- the compound inhibits the reaction [Scopolamine results in decreased expression of GFAP mRNA] (PMID 22096544)
- the compound inhibits the reaction [Scopolamine results in decreased expression of GFAP protein] (PMID 22096544)
- the compound inhibits the reaction [bisphenol A results in decreased expression of GRIN2A protein] (PMID 31064381)

Effects on cell and tissue processes:
- the compound inhibits the reaction [[bisphenol A results in increased lipid catabolic process] which results in increased abundance of Malondialdehyde], in Hippocampus (PMID 31064381)
- the compound results in increased positive regulation of cell death, in Cell Line, Tumor (PMID 27936030)
- the compound inhibits the reaction [bisphenol A results in decreased short-term memory] (PMID 31064381)
- the compound inhibits the reaction [bisphenol A results in decreased superoxide dismutase activity], in Hippocampus (PMID 31064381)
- the compound inhibits the reaction [bisphenol A results in decreased visual learning] (PMID 31064381)

Compound: Ashwagandha (MeSH C030693)
